Organism: Rippkaea orientalis (strain PCC 8801 / RF-1) (Cyanothece sp. (strain PCC 8801))

Sub-pathway: S-adenosyl-L-methionine from L-methionine
Step 1 of 1: S-adenosylmethionine synthase, gene metK (PCC8801_1832), UniProt B7JX26, EC 2.5.1.6
  L-methionine + ATP + H2O = S-adenosyl-L-methionine + phosphate + diphosphate [RHEA:21080]
  Cofactors: Mg(2+), K(+)
  Location: Cytoplasm
  Function: Catalyzes the formation of S-adenosylmethionine (AdoMet) from methionine and ATP. The overall synthetic reaction is composed of two sequential steps, AdoMet formation and the subsequent tripolyphosphate hydrolysis which occurs prior to release of AdoMet from the enzyme.
  Evidence for the pathway: by sequence model

Pathway: S-adenosyl-L-methionine biosynthesis (amino-acid biosynthesis) in Rippkaea orientalis (strain PCC 8801 / RF-1) (Cyanothece sp. (strain PCC 8801)).
